Organism: Clostridia-1
Source: RegPrecise 3
Regulator type: Transcription factor
Genomes: Clostridium beijerincki NCIMB 8052 (1 genes); Clostridium botulinum A str. ATCC 3502 (1 genes)
Most common sites: AACTGTACT-(0)-AGTACAGTT-(12)-TATTGAATA, ACCTGTACC-(0)-GGTATAGAT-(12)-TATTGTACC

Regulated gene orthologs, most conserved first:
- ycxC (DMT superfamily drug/metabolite transporter): 1 of 2 genomes (CBO2013)

Regulog: YcxD - Clostridia-1
Biological process: Multidrug efflux
Regulator family: GntR/MocR
